SNX27: innate immunity interactions
Curated in InnateDB. Organism: Homo sapiens.

- CYTH1 interacts with SNX27 (physical association). coimmunoprecipitation, natural killer cell, acute lymphoblastic leukemia cell line, PMID 17577583
- CYTIP interacts with SNX27 (physical association). coimmunoprecipitation, natural killer cell, acute lymphoblastic leukemia cell line, PMID 17577583
- SNX27 interacts with ELAVL1 (physical association; SNX27 rna). anti bait coimmunoprecipitation, epithelial cell, cervical cell line, PMID 19322201